Reaction: Na(+) [side 1] + L-tryptophan [side 2] + L-tyrosine [side 1] = Na(+) [side 2] + L-tryptophan [side 1] + L-tyrosine [side 2]
Mass and charge balanced. Transport between compartments.
Compounds:
- Na(+) (MNXM27; chebi:29101), Na, charge 1, SMILES [Na+]
- L-tryptophan (MNXM741553; chebi:57912), C11H12N2O2, charge 0, SMILES [NH3+][C@@H](CC1=CNC2=C1C=CC=C2)C(=O)[O-]
- L-tyrosine (MNXM76; chebi:58315), C9H11NO3, charge 0, SMILES [NH3+][C@@H](CC1=CC=C(O)C=C1)C(=O)[O-]

The same reaction in each source database:
- BiGG: Sodium [cytosol] + L-Tyrosine [cytosol] + L-Tryptophan [extracellular] = L-Tryptophan [cytosol] + Sodium [extracellular] + L-Tyrosine [extracellular]
- VMH: Sodium [extracellular] + L-tryptophan [cytosol] + L-tyrosine [extracellular] => Sodium [cytosol] + L-tyrosine [cytosol] + L-tryptophan [extracellular]

Names: Y+LAT2 Utilized transport

Source identifiers: BiGG r1782, VMH r1782
MetaNetX MNXR105709
